Glycan: (Gal)2 (LFuc)1 (Man)2 (Ino-P)1
KEGG glycan G11304

## Properties
Mass: 794.7 (Ino-P)
Composition: (Gal)2 (LFuc)1 (Man)2 (Ino-P)1

## Cross-references
GlyTouCan: G56972IT
JCGGDB: JCGG-STR015485

## References
Jennemann R et al. Glycoinositolphosphosphingolipids (basidiolipids) of higher mushrooms. Eur J Biochem 268:1190-205 (2001) PMID:11231270
